glycerol(in) = glycerol(out)
Rhea reaction RHEA:29675

Left side:
- glycerol (inside): CHEBI:17754; formula C3H8O3, charge 0; SMILES OCC(O)CO
Right side:
- glycerol (outside): CHEBI:17754; formula C3H8O3, charge 0; SMILES OCC(O)CO
Reaction SMILES (left to right): OCC(O)CO>>OCC(O)CO
Status: approved, transport across a membrane, chemically balanced.
Cross-references: Reactome R-HSA-432049.4; Reactome R-HSA-432074.4; Reactome R-HSA-507869.4; Reactome R-HSA-507871.4; MetaCyc TRANS-RXN-131; EcoCyc TRANS-RXN-131; MetaCyc TRANS-RXN-131

Enzymes curated in Swiss-Prot (78 proteins, 48 organisms):
- Escherichia coli (strain K12): glpF, Glycerol uptake facilitator protein (P0AER0; experimental; PMID:11039922, PMID:11226336, PMID:6998951, PMID:7512955)
- Homo sapiens (Human): AQP7B, Putative aquaporin-7B (A0A075B734; by similarity); AQP7, Aquaporin-7 (O14520; experimental; PMID:30420639, PMID:30423801, PMID:36737436, PMID:9405233); AQP9, Aquaporin-9 (O43315; experimental; PMID:10564231, PMID:30420639, PMID:35054513); AQP1, Aquaporin-1 (P29972; curator inference; PMID:8584435); AQP2, Aquaporin-2 (P41181; curator inference; PMID:8584435); AQP11, Aquaporin-11 (Q8NBQ7; experimental; PMID:24845055); AQP3, Aquaporin-3 (Q92482; experimental; PMID:12239222, PMID:30420639); AQP10, Aquaporin-10 (Q96PS8; experimental; PMID:12084581, PMID:21733844, PMID:23382902, PMID:30420639)
- Laccaria bicolor (strain S238N-H82 / ATCC MYA-4686) (Bicoloured deceiver) (Laccaria laccata var. bicolor): Lacbi1:387054, Aquaporin Lacbi1:387054 (B0DAC6; experimental; PMID:21352231); Lacbi1:391485, Aquaporin Lacbi1:391485 (B0DLE4; experimental; PMID:21352231)
- Mus musculus (Mouse): Aqp7, Aquaporin-7 (O54794; by similarity); Aqp2, Aquaporin-2 (P56402; by similarity); Aqp1, Aquaporin-1 (Q02013; by similarity); Aqp11, Aquaporin-11 (Q8BHH1; by similarity); Aqp3, Aquaporin-3 (Q8R2N1; by similarity); Aqp9, Aquaporin-9 (Q9JJJ3; experimental; PMID:22081610)
- Plasmodium berghei (strain Anka): AQP, Aquaglyceroporin (A0A509APT1; experimental; PMID:17284593, PMID:29330527); AQP2, Aquaporin-2 (A0A509AUY5; by similarity)
- Plasmodium falciparum (isolate 3D7): AQP, Aquaglyceroporin (Q8II36; experimental; PMID:11729204, PMID:16889642)
- Rattus norvegicus (Rat): Aqp1, Aquaporin-1 (P29975; by similarity); Aqp2, Aquaporin-2 (P34080; by similarity); Aqp3, Aquaporin-3 (P47862; experimental; PMID:7517548); Aqp7, Aquaporin-7 (P56403; experimental; PMID:9252401); Aqp9, Aquaporin-9 (P56627; experimental; PMID:10205677, PMID:9733774); Aqp11, Aquaporin-11 (Q8CHM1; by similarity)
- Rhizophagus irregularis (Arbuscular mycorrhizal fungus) (Glomus intraradices): AQPF2, Aquaglyceroporin-2 (I3W9F7; experimental; PMID:23157494)
- Saccharomyces cerevisiae (strain ATCC 204508 / S288c) (Baker's yeast): AQY3, Aquaglycerol porin AQY3 (P43549; experimental; PMID:12832087)
- Toxoplasma gondii (strain ATCC 50611 / Me49): AQP, Aquaglyceroporin (A0A125YZH9; experimental; PMID:14675763, PMID:16889642)
- Trypanosoma brucei brucei: AQP3, Aquaglyceroporin-3 (Q6ZXT2; experimental; PMID:15294911); AQP2, Aquaglyceroporin-2 (Q6ZXT3; experimental; PMID:15294911); AQP1, Aquaglyceroporin-1 (Q6ZXT4; experimental; PMID:15294911)
- Amblysomus hottentotus (Hottentot golden mole): AQP2, Aquaporin-2 (O77697; by similarity)
- Bacillus subtilis (strain 168): glpF, Glycerol uptake facilitator protein (P18156; by similarity)
- Bos taurus (Bovine): AQP1, Aquaporin-1 (P47865; by similarity); AQP2, Aquaporin-2 (P79099; by similarity); AQP3, Aquaporin-3 (Q08DE6; by similarity)
- Botrytis cinerea (strain B05.10) (Noble rot fungus) (Botryotinia fuckeliana): AQP2, Aquaporin-2 (A0A384J441; by similarity); AQP4, Aquaglyceroporin-4 (A0A384JPP3; curator inference; PMID:26527167); AQP9, Aquaglyceroporin-9 (A0A384JSZ0; curator inference; PMID:26527167)
- Buchnera aphidicola subsp. Acyrthosiphon pisum (strain APS) (Acyrthosiphon pisum symbiotic bacterium): glpF, Glycerol uptake facilitator protein (P57392; by similarity)
- Buchnera aphidicola subsp. Schizaphis graminum (strain Sg): glpF, Glycerol uptake facilitator protein (Q8K9M9; by similarity)
- Canis lupus familiaris (Dog) (Canis familiaris): AQP2, Aquaporin-2 (P79144; by similarity); AQP1, Aquaporin-1 (Q9N2J4; by similarity)
- Dasypus novemcinctus (Nine-banded armadillo): AQP2, Aquaporin-2 (P79164; by similarity)
- Dugong dugon (Dugong) (Trichechus dugon): AQP2, Aquaporin-2 (O77714; by similarity)
- Elephas maximus (Indian elephant): AQP2, Aquaporin-2 (P79168; by similarity)
- Equus caballus (Horse): AQP11, Aquaporin-11 (F6S3G9; by similarity); AQP2, Aquaporin-2 (P79165; by similarity)
- Erinaceus europaeus (Western European hedgehog): AQP2, Aquaporin-2 (O77722; by similarity)
- Escherichia coli O157:H7: glpF, Glycerol uptake facilitator protein (P0AER2; by similarity)
- Escherichia coli O6:H1 (strain CFT073 / ATCC 700928 / UPEC): glpF, Glycerol uptake facilitator protein (P0AER1; by similarity)
- Gibberella zeae (strain ATCC MYA-4620 / CBS 123657 / FGSC 9075 / NRRL 31084 / PH-1) (Wheat head blight fungus) (Fusarium graminearum): FgAQP2, Probable aquaglyceroporin-2 (I1RHJ1; curator inference; PMID:29502265); FgAQP4, Probable aquaglyceroporin-4 (I1RIY3; curator inference; PMID:29502265)
- Haemophilus influenzae (strain ATCC 51907 / DSM 11121 / KW20 / Rd): glpF, Glycerol uptake facilitator protein (P44826; by similarity)
- Macaca fascicularis (Crab-eating macaque) (Cynomolgus monkey): AQP7, Aquaporin-7 (Q4R691; by similarity)
- Macroscelides proboscideus (Short-eared elephant shrew): AQP2, Aquaporin-2 (P79803; by similarity)
- Milnesium tardigradum (Water bear) (Tardigrade): AQP2, Aquaporin-2 (G5CTF9; by similarity)
- Mycoplasmoides gallisepticum (strain R(low / passage 15 / clone 2)) (Mycoplasma gallisepticum): glpF, Probable glycerol uptake facilitator protein (P52280; by similarity)
- Mycoplasmoides genitalium (strain ATCC 33530 / DSM 19775 / NCTC 10195 / G37) (Mycoplasma genitalium): glpF, Probable glycerol uptake facilitator protein (P47279; by similarity)
- Mycoplasmoides pneumoniae (strain ATCC 29342 / M129 / Subtype 1) (Mycoplasma pneumoniae): glpF, Probable glycerol uptake facilitator protein (P75071; by similarity)
- Orycteropus afer (Aardvark): AQP2, Aquaporin-2 (P79200; by similarity)
- Oryctolagus cuniculus (Rabbit): AQP2, Aquaporin-2 (P79213; by similarity)
- Ovis aries (Sheep): AQP2, Aquaporin-2 (O62735; by similarity); AQP1, Aquaporin-1 (P56401; by similarity)
- Plasmodium falciparum (isolate NF54): AQP2, Aquaporin-2 (W7KGE5; by similarity)
- Pongo abelii (Sumatran orangutan) (Pongo pygmaeus abelii): AQP1, Aquaporin-1 (Q5R819; by similarity)
- Procavia capensis habessinica (Abyssinian hyrax): AQP2, Aquaporin-2 (P79229; by similarity)
- Pseudomonas aeruginosa (strain ATCC 15692 / DSM 22644 / CIP 104116 / JCM 14847 / LMG 12228 / 1C / PRS 101 / PAO1): glpF, Glycerol uptake facilitator protein (Q51389; by similarity)
- Rhizopus delemar (strain RA 99-880 / ATCC MYA-4621 / FGSC 9543 / NRRL 43880) (Mucormycosis agent) (Rhizopus arrhizus var. delemar): AQP2, Aquaporin-2 (I1CS06; by similarity)
- Shigella flexneri: glpF, Glycerol uptake facilitator protein (P31140; by similarity)
- Streptococcus pneumoniae (strain ATCC BAA-255 / R6): glpF, Glycerol uptake facilitator protein (P0A3Q8; by similarity)
- Streptococcus pneumoniae serotype 4 (strain ATCC BAA-334 / TIGR4): glpF, Glycerol uptake facilitator protein (P0A3Q7; by similarity)
- Streptomyces coelicolor (strain ATCC BAA-471 / A3(2) / M145): glpF, Probable glycerol uptake facilitator protein (P19255; by similarity)
- Sus scrofa (Pig): AQP3, Aquaporin-3 (A9Y006; by similarity); AQP1, Aquaporin-1 (Q6PQZ1; by similarity)
- Talpa europaea (European mole): AQP2, Aquaporin-2 (O77740; by similarity)
- Thermotoga maritima (strain ATCC 43589 / DSM 3109 / JCM 10099 / NBRC 100826 / MSB8): glpF, Probable glycerol uptake facilitator protein (Q9X1E3; by similarity)

Literature: PMID:9733774, PMID:10564231, PMID:12832087
